# caveolae-associated protein 4
KEGG ortholog K27815
Symbol: CAVIN4, MURC

[Functional classification]
* KEGG Orthology (KO) > Brite Hierarchies > Protein families: genetic information processing > Membrane trafficking
* Membrane trafficking > Endocytosis > Lipid raft mediated endocytosis > Caveolin-mediated endocytosis

[Genes in model organisms]
* Homo sapiens (human): CAVIN4
* Mus musculus (house mouse): Cavin4
* Rattus norvegicus (rat): Cavin4
* Danio rerio (zebrafish): cavin4b, cavin4a

[References]
* Ogata T et al. MURC, a muscle-restricted coiled-coil protein that modulates the Rho/ROCK pathway, induces cardiac dysfunction and conduction disturbance. Mol Cell Biol 28:3424-36 (2008) doi:10.1128/MCB.02186-07
